HAP1: pathway-derived functional interactions
Reactome functional interaction network. Organism: Homo sapiens.

HAP1 acts on [catalysis] RAC1, RHOG, RHOJ, RHOQ.
HAP1 is functionally linked, without direction, to [same complex, shared input] HTT.
HAP1 is functionally linked, without direction, to [same complex] DCTN1, DNAH3, DNAH5, DNAH7, DNAH8, DNAI2, DNAL4, DYNC1H1, DYNC1I1, DYNC1I2, DYNC1LI1, DYNC1LI2, DYNLL1, DYNLL2, GRIK1, GRIK2, GRIK3, GRIK4, GRIK5, GRIN1, GRIN2A, GRIN2B, GRIN2C, GRIN2D, GRIN3A, TUBB, TUBB1, TUBB2A, TUBB2B, TUBB3, TUBB4A, TUBB4B, TUBB6, TUBB8.